# AMY1, alpha-amylase 1 (Arabidopsis thaliana)

Lipid-related gene in the LIPID MAPS Proteome Database (LMP009840). Gene ID 828603. UniProt Q8VZ56.

Synonyms: alpha-amylase-like; AMY1; ATAMY1; F13M23.140; F13M23_140
Alternate names: alpha-amylase 1
EC Number: 3.2.1.1
Summary: Predicted to be secreted protein based on signalP prediction. Involved in starch mobilization. Mutants are defective in alpha-amylase activity. (Note: AMY1 has been found in the literature to be referred to as AMY3, which is not to be confused with AMY3/At1g69830).
Catalytic Activity: Endohydrolysis of (1->4)-alpha-D-glucosidic linkages in polysaccharides containing three or more (1->4)-alpha- linked D-glucose units.
Cofactor: Name=Ca(2+); Xref=ChEBI:CHEBI:29108; Evidence={ECO:0000250}; Note=Binds 3 Ca(2+) ions per subunit. {ECO:0000250};
Disruption Phenotype: Early flowering. {ECO:0000269 PubMed:15637061}.
Function: Possesses alpha-amylase activity in vitro, but seems not required for breakdown of transitory starch in leaves. {ECO:0000269 PubMed:17324226}.
Induction: By gibberellin, abscisic acid (ABA), heat shock and infection with the bacterial pathogen P.syringae. Not regulated by transition from dark to light. {ECO:0000269 PubMed:15347792, ECO:0000269 PubMed:15927942, ECO:0000269 PubMed:17324226}.
Similarity: Belongs to the glycosyl hydrolase 13 family. {ECO:0000305}.
Subcellular Location: Secreted, extracellular space, apoplast {ECO:0000305 PubMed:17324226}.
Subunit: Monomer. {ECO:0000250}.
Tissue Specificity: Expressed in leaves, stems, flowers and developing siliques. {ECO:0000269 PubMed:15927942}.
KEGG pathways: Metabolic pathways; Starch and sucrose metabolism
GO function: alpha-amylase activity (IMP); calcium ion binding (IEA)
GO process: carbohydrate metabolic process (IEA); response to abscisic acid (IEP); response to gibberellin (IEP)
GO component: apoplast (IDA); extracellular region (TAS)
Domains: Alpha amylase; Alpha-amylase, C-terminal beta-sheet; Alpha-amylase, plant; Glycoside hydrolase superfamily; Glycoside hydrolase, catalytic domain; Glycoside hydrolase, family 13; Glycosyl hydrolase, family 13, all-beta; Glycosyl hydrolase, family 13, catalytic domain